Complex: Polycomb repressive complex 2.1, EZH1-RBBP7-PCL2-EPOP variant
Organism: Homo sapiens
Complex Portal accession: CPX-2320
Also called: ESC/E(Z) complex; PRC2.1 complex

Histone-lysine N-methyltransferase which trimethylates Lys-10 (H3K9me3) and Lys-28 on histone H3 (H3K27me3) leading to transcriptional silencing of genes critical for development and stem cell differentiation. Also mediates mono and dimethylation of H3K27. PRC2 is preferably targeted to CpG islands in cells. EZH1-containing PRC2 displays a high binding affinity towards nucleosomes and exhibits chromatin compaction activity. MTF2 regulates the transcriptional networks during embryonic stem cell self-renewal and differentiation. EPOP acts as a bridge between the PRC2 complex and the elongin BC E3 ubiquitin ligase complexes. This interaction is required to fine-tune the transcriptional status of polycomb group target genes in embryonic stem cells by restricting excessive activity of the PRC2 complex.

Properties: The core of PRC2 is organized into an upper catalytic lobe comprised of EZH1/2, EED, and the C-terminus of SUZ12, and a lower regulatory lobe containing RBBP4/7 and the N-terminus of SUZ12.

Gene Ontology: negative regulation of transcription by RNA polymerase II (GO:0000122); nucleus (GO:0005634); heterochromatin formation (GO:0031507); ESC/E(Z) complex (GO:0035098); histone methyltransferase activity (H3-K27 specific) (GO:0046976)

Components:
1. EPOP (Elongin BC and Polycomb repressive complex 2-associated protein, UniProt A6NHQ4)
2. EED (Polycomb protein EED, UniProt O75530)
3. SUZ12 (Polycomb protein SUZ12, UniProt Q15022)
4. RBBP7 (Histone-binding protein RBBP7, UniProt Q16576)
5. EZH1 (Histone-lysine N-methyltransferase EZH1, UniProt Q92800)
6. MTF2 (Metal-response element-binding transcription factor 2, UniProt Q9Y483)

EC: 2.1.1.356
Rhea reactions: RHEA:60292
Evidence: biological system reconstruction evidence based on inference from background scientific knowledge used in manual assertion (ECO:0005547)
References: PMID 33514705, PMID 35800061